Organism: Homo sapiens

Steps, following the curated links (steps without a link are placed after those that make their inputs):

Reaction 1: EGFRvIII mutant binds chaperone proteins HSP90 and CDC37
Equation: HSP90 [cytosol] + CDC37 homodimer [cytosol] + EGFR V30_R297delinsG mutant [plasma membrane] => EGFRvIIImut:HSP90:CDC37 [plasma membrane]
Association of EGFRvIII mutant with HSP90 chaperone protein and its co-chaperone CDC37 is necessary for the proper functioning of mutant EGFR.
Where:
  HSP90 = complex of 2 HSP90AA1(2-732)
  CDC37 homodimer = complex of 2 CDC37
  EGFR V30_R297delinsG mutant: with Deletion of residues 30 to 296
  EGFRvIIImut:HSP90:CDC37 = complex of HSP90, CDC37 homodimer, EGFR V30_R297delinsG mutant
References, PMID: 12471035
Leads to: step 2, step 17

Reaction 2: Ligand-independent dimerization of EGFRvIII mutant
Equation: 2 EGFRvIIImut:HSP90:CDC37 => EGFRvIII mutant dimer
Location: plasma membrane
EGFRvIII mutant lacks the ligand binding domain and is therefore unable to bind EGFR ligands, but is able to dimerize spontaneously. Self-dimerization may be dependent on N-linked glycosylation.
Where:
  EGFRvIII mutant dimer = complex of 2 EGFRvIIImut:HSP90:CDC37
References, PMID: 11087732
Leads to: step 3

Reaction 3: Trans-autophosphorylation of EGFRvIII mutant dimers
Equation: EGFRvIII mutant dimer [plasma membrane] + 10 ATP [cytosol] => 10 ADP [cytosol] + p-5Y-EGFRvIII mutant dimer [plasma membrane]
Catalysed by: EGFRvIII mutant dimer [plasma membrane], protein tyrosine kinase activity (EC 2.7.10.2)
Upon dimerization, EGFRvIII mutants trans-autophosphorylate on tyrosine residues Y1016 i.e. Y992 in the mature protein, Y1092 i.e. Y1068 in the mature protein, Y1110 i.e. Y0186 in the mature protein, Y1172 i.e. Y1148 in the mature protein and Y1197 i.e. Y1173 in the mature protein, while the tyrosine residue Y1069 i.e. Y1045 in the mature protein, a docking site for CBL, remains either unphosphorylated or hypophosphorylated, allowing EGFRvIII to activate downstream signaling cascades while escaping downregulation.
Where:
  p-5Y-EGFRvIII mutant dimer = complex of 2 Phospho-EGFRvIIImut:HSP90:CDC37
  Phospho-EGFRvIIImut:HSP90:CDC37 = complex of HSP90, p-5Y-EGFRvIII, CDC37 homodimer
  p-5Y-EGFRvIII: with Deletion of residues 30 to 296, L-arginine 297 mutated, O4'-phospho-L-tyrosine at 1092, O4'-phospho-L-tyrosine at 1110, O4'-phospho-L-tyrosine at 1197, O4'-phospho-L-tyrosine at 1016, O4'-phospho-L-tyrosine at 1172
References, PMID: 17646646, 16969069
Leads to: step 4, step 8, step 11, step 16, step 14
Leads on, in another pathway, to: Binding of GRB2:GAB1 complex to ligand-responsive p-6Y-EGFR mutants; PLCG1 binds to ligand-responsive p-6Y-EGFR mutants; Binding of SHC1 to p-6Y-EGFR mutants; Binding of GRB2:SOS1 to ligand-responsive p-6Y-EGFR mutants

Reaction 4: Binding of SHC1 to p-5Y-EGFRvIII
Equation: p-5Y-EGFRvIII mutant dimer [plasma membrane] + SHC1(1-583) [cytosol] => p-5Y-EGFRvIII:SHC1 [plasma membrane]
SHC1 (Src homology 2 domain-containing transforming protein) is known to bind two phosphorylated tyrosine docking sites of EGFR: Y1148 and Y1173 (corresponding to Y1172 and Y1197 when counting from the first amino acid of EGFR precursor, before the cleavage of the 24-amino acid signal peptide at the N-terminus takes place). Phosphorylation of Y1173 tyrosine residue was directly demonstrated in EGFRvIII mutant (Han et al. 2006, Grandal et al. 2007) as well as the phosphorylation of Y1148 (Huang et al. 2007).
Binding of SHC1 to EGFRvIII cancer mutant has not been tested but SHC1 is assumed to bind EGFRvIII in the same way it binds wild-type EGFR.
Where:
  p-5Y-EGFRvIII:SHC1 = complex of p-5Y-EGFRvIII mutant dimer, SHC1(1-583)
References, PMID: 17646646, 16969069, 17372273

Reaction 5: Phosphorylation of SHC1 by p-5Y-EGFRvIII
Equation: p-5Y-EGFRvIII:SHC1 [plasma membrane] + 2 ATP [cytosol] => 2 ADP [cytosol] + p-5Y-EGFRvIII:p-Y349,Y350-SHC1 [plasma membrane]
Catalysed by: p-5Y-EGFRvIII:SHC1 [plasma membrane], protein tyrosine kinase activity (EC 2.7.10.2)
EGFRvIII cancer mutant was not directly tested for its ability to phosphorylate SHC1, but is assumed to interact with SHC1 in the same way as the wild-type EGFR protein (Soler et al. 1994, VanderKuur et al. 1995).
Where:
  p-5Y-EGFRvIII:p-Y349,Y350-SHC1 = complex of p-5Y-EGFRvIII mutant dimer, p-Y349,Y350-SHC1
  p-Y349,Y350-SHC1: with O4'-phospho-L-tyrosine at 349, O4'-phospho-L-tyrosine at 350
References, PMID: 8036006, 7535773
Follows, from another pathway: Binding of SHC1 to p-6Y-EGFR mutants
Leads to: step 6

Reaction 6: Phosphorylated SHC1 in complex with p-5Y-EGFRvIII recruits GRB2:SOS1 complex
Equation: GRB2-1:SOS1 [cytosol] + p-5Y-EGFRvIII:p-Y349,Y350-SHC1 [plasma membrane] => p-5Y-EGFRvIII:p-Y349,Y350-SHC1:GRB2:SOS1 [plasma membrane]
Recruitment of GRB2:SOS1 complex by SHC1 bound to phosphorylated dimers of EGFRvIII cancer mutant has not been directly tested, but is assumed to happen in the same way it happens with the SHC1 bound to the phosphorylated homodimer of wild-type EGFR (Chardin et al. 1993).
Where:
  GRB2-1:SOS1 = complex of GRB2-1, SOS1
  p-5Y-EGFRvIII:p-Y349,Y350-SHC1:GRB2:SOS1 = complex of GRB2-1:SOS1, p-5Y-EGFRvIII:p-Y349,Y350-SHC1
References, PMID: 8493579
Leads to: step 7

Reaction 7: SOS-mediated nucleotide exchange of RAS (mediated by GRB2:SOS1 in complex with phosphorylated SHC1 and p-EGFRvIII)
Equation: p21 RAS:GDP [plasma membrane] + GTP [cytosol] => GDP [cytosol] + p21 RAS:GTP [plasma membrane]
Catalysed by: p-5Y-EGFRvIII:p-Y349,Y350-SHC1:GRB2:SOS1 [plasma membrane], guanyl-nucleotide exchange factor activity
SOS1 is the guanine nucleotide exchange factor (GEF) for RAS. SOS1, recruited by GRB2 bound to p-SHC1:p-EGFRvIII mutant, is assumed to activate RAS nucleotide exchange from the inactive form (bound to GDP) to an active form (bound to GTP). Although this reaction has not been shown to occur directly for EGFRvIII cancer mutant, activation of RAF/MAP kinase cascade has been demonstrated in cells expressing EGFRvIII (Montgomery et al. 1995).
Where:
  p21 RAS:GDP = complex of GDP, mature p21 RAS
  mature p21 RAS = any of S-Farn-Me-PalmS KRAS4A, S-Farn-Me PalmS NRAS, S-Farn-Me-2xPalmS HRAS, S-Farn-Me KRAS4B
  S-Farn-Me-PalmS KRAS4A: with S-farnesyl-L-cysteine methyl ester at 186, S-palmitoyl-L-cysteine at 180
  S-Farn-Me PalmS NRAS: with S-farnesyl-L-cysteine methyl ester at 186, S-palmitoyl-L-cysteine at 181
  S-Farn-Me-2xPalmS HRAS: with S-farnesyl-L-cysteine methyl ester at 186, S-palmitoyl-L-cysteine at 181, S-palmitoyl-L-cysteine at 184
  S-Farn-Me KRAS4B: with S-farnesyl-L-cysteine methyl ester at 185
  p21 RAS:GTP = complex of GTP, mature p21 RAS
References, PMID: 8530489

Reaction 8: PLC-gamma 1 binds to p-EGFRvIII mutant
Equation: PLCG1 + p-5Y-EGFRvIII mutant dimer => p-5Y-EGFRvIII:PLCG1
Location: plasma membrane
Tyrosine residue Y992 (corresponding to Y1016 when counting from the first amino acid of the EGFR precursor, prior to cleavage of the 24-amino acid signal peptide at the N-terminus), a docking site for PLC-gamma 1 (PLCG1), is phosphorylated in EGFRvIII cancer mutant and expected to recruit PLC-gamma 1 in the same way as the wild-type EGFR receptor (Grandal et al. 2007).
Where:
  p-5Y-EGFRvIII:PLCG1 = complex of PLCG1, p-5Y-EGFRvIII mutant dimer
References, PMID: 17372273
Leads to: step 9

Reaction 9: Phosphorylation of PLC-gamma 1 by p-EGFRvIII mutant
Equation: p-5Y-EGFRvIII:PLCG1 [plasma membrane] + 4 ATP [cytosol] => p-5Y-EGFRvIII:p-Y771,Y783,Y1254-PLCG1 [plasma membrane] + 4 ADP [cytosol]
Catalysed by: p-5Y-EGFRvIII:PLCG1 [plasma membrane], protein tyrosine kinase activity (EC 2.7.10.2)
Once recruited, PLC-gamma 1 is assumed to be phosphorylated by EGFRvIII cancer mutant in the same way it is phosphorylated by the wild-type EGFR (Meisenhelder et al. 1989, Wahl et al. 1990).
Where:
  p-5Y-EGFRvIII:p-Y771,Y783,Y1254-PLCG1 = complex of p-Y771,Y783,Y1254-PLCG1, p-5Y-EGFRvIII mutant dimer
  p-Y771,Y783,Y1254-PLCG1: with O4'-phospho-L-tyrosine at 771, O4'-phospho-L-tyrosine at 783, O4'-phospho-L-tyrosine at 1253
References, PMID: 2472219, 1689311
Leads to: step 10

Reaction 10: Dissociation of phosphorylated PLC-gamma 1 from p-EGFRvIII mutant
Equation: p-5Y-EGFRvIII:p-Y771,Y783,Y1254-PLCG1 => p-5Y-EGFRvIII mutant dimer + p-PLCG1
Location: plasma membrane
Once phosphorylated, PLC-gamma 1 is expected to dissociate from phosphorylated EGFRvIII cancer mutant and induce downstream signaling in the same way it does when activated by the wild-type EGFR. However, except for the phosphorylation of PLCG1 binding site in EGFRvIII (Grandal et al. 2007), other events involved in activation of PLCG1 signaling have not been studied in cells expressing EGFRvIII.
Where:
  p-PLCG1: with O4'-phospho-L-tyrosine at 472, O4'-phospho-L-tyrosine at 771, O4'-phospho-L-tyrosine at 783, O4'-phospho-L-tyrosine at 1253
References, PMID: 10579907, 17372273

Reaction 11: Binding of GRB2:GAB1 complex to p-EGFRvIII mutant
Equation: GRB2:GAB1 [cytosol] + p-5Y-EGFRvIII mutant dimer [plasma membrane] => p-5Y-EGFRvIII:GRB2:GAB1 [plasma membrane]
Direct binding of the GRB2:GAB1 complex to phosphorylated homodimers of EGFRvIII cancer mutant has not been tested. This complex is recruted to EGFR via GRB2 binding to phosphorylated tyrosine residues Y1068 and Y1086 (corresponding to Y1092 and Y1110, respectively, when counting from the first amino acid of the EGFR precursor, prior to cleavage of the 24-amino acid signal peptide at the N-terminus). Phosphorylation of Y1068 (i.e. Y1092) has been directly demonstrated in EGFRvIII mutant (Huang et al. 2007).
Where:
  GRB2:GAB1 = complex of GAB1, GRB2-1
  p-5Y-EGFRvIII:GRB2:GAB1 = complex of GRB2:GAB1, p-5Y-EGFRvIII mutant dimer
References, PMID: 17646646
Leads to: step 12

Reaction 12: Binding of PI3K to complex of GRB2:GAB1 and p-EGFRvIII
Equation: p-5Y-EGFRvIII:GRB2:GAB1 [plasma membrane] + PIK3CA:PIK3R1 [cytosol] => p-5Y-EGFRvIII:GRB2:GAB1:PI3K [plasma membrane]
EGFRvIII cancer mutant is assumed to recruit the PI3K complex PIK3CA:PIK3R1 in a manner similar to wild-type EGFR (Rodrigues et al. 2000).
Where:
  PIK3CA:PIK3R1 = complex of PIK3CA, PIK3R1
  p-5Y-EGFRvIII:GRB2:GAB1:PI3K = complex of p-5Y-EGFRvIII:GRB2:GAB1, PIK3CA:PIK3R1
References, PMID: 10648629
Leads to: step 13

Reaction 13: Conversion of PIP2 to PIP3 by PI3K bound to phosphorylated EGFRvIII
Equation: PIP2 [plasma membrane] + ATP [cytosol] => PIP3 [plasma membrane] + ADP [cytosol]
Catalysed by: p-5Y-EGFRvIII:GRB2:GAB1:PI3K [plasma membrane], 1-phosphatidylinositol-4,5-bisphosphate 3-kinase activity (EC 2.7.1.153)
The kinase activity of PI3K mediates the phosphorylation of PIP2 to form PIP3. It is assumed that EGFRvIII cancer mutant induces PI3K/AKT signaling in a manner similar to wild-type EGFR. Accordingly, activation of PI3K/AKT signaling cascade has been demonstrated in cells expressing EGFRvIII (Lammering et al. 2003, Li et al. 2004)
Where:
  PIP2 = 1-phosphatidyl-1D-myo-inositol 4,5-bisphosphate(5-)
  PIP3 = 1-phosphatidyl-1D-myo-inositol 3,4,5-trisphosphate(7-)
References, PMID: 12944901, 15077177

Reaction 14: Binding of GRB2:SOS1 to p-EGFRvIII
Equation: GRB2-1:SOS1 [cytosol] + p-5Y-EGFRvIII mutant dimer [plasma membrane] => p-5Y-EGFRvIII:GRB2:SOS1 [plasma membrane]
Direct binding of GRB2:SOS1 complex to phosphorylated homodimers of EGFRvIII cancer mutant has not been tested. GRB2 binds to phosphorylated tyrosine residues Y1068 and Y1086 (corresponding to Y1092 and Y1110, respectively, when counting from the first amino acid of the EGFR precursor, prior to cleavage of the 24-amino acid signal peptide at the N-terminus). Phosphorylation of Y1068 (i.e. Y1092) has been directly demonstrated in EGFRvIII mutant (Huang et al. 2007).
Where:
  p-5Y-EGFRvIII:GRB2:SOS1 = complex of GRB2-1:SOS1, p-5Y-EGFRvIII mutant dimer
References, PMID: 17646646
Leads to: step 15

Reaction 15: SOS-mediated nucleotide exchange of RAS (mediated by GRB2:SOS1 in complex with p-EGFRvIII)
Equation: p21 RAS:GDP [plasma membrane] + GTP [cytosol] => GDP [cytosol] + p21 RAS:GTP [plasma membrane]
Catalysed by: p-5Y-EGFRvIII:GRB2:SOS1 [plasma membrane], guanyl-nucleotide exchange factor activity
Based on the wild-type EGFR signaling, it is assumed that the guanine nucleotide exchange factor SOS1 interacts with phosphorylated EGFRvIII mutant through the adaptor protein, GRB2. Upon formation of this complex, SOS1 activates RAS by promoting GDP release and GTP binding. Although this reaction has not been directly confirmed for EGFRvIII cancer mutant, RAS-MAPK signaling cascade is activated in cells expressing EGFRvIII (Montgomery et al.1995).
References, PMID: 8530489

Reaction 16: EGFRvIII does not bind CBL
Failed reaction: it does not take place, and no products form. Normal inputs: 2 CBL [cytosol] + p-5Y-EGFRvIII mutant dimer [plasma membrane]
In EGFRvIII mutant, Y1069 (i.e. Y1045 in the mature protein) is not phosphorylated (Han et al. 2006, Grandal et al. 2007). Han et al. detected no CBL binding to EGFRvIII mutant (Han et al. 2006), while Grandal et al. detected very little binding, which they explained by indirect recruitment of CBL to EGFRvIII through GRB2 (Grandal et al. 2007).
References, PMID: 16969069, 17372273

Reaction 17: EGFRvIII cancer variant does not bind EGF ligand
Failed reaction: it does not take place, and no products form. Normal inputs: EGFRvIIImut:HSP90:CDC37 [plasma membrane] + EGF [extracellular region]
EGFRvIII mutant lacks the ligand binding domain and is therefore unable to bind EGFR ligands (Fernandes et al. 2001).
References, PMID: 11087732

Reaction 18: HSP90 is inactivated by binding to benzaquinoid ansamycins
Equation: HSP90 + 2 Benzoquinoid ansamycins => HSP90:Benzoquinoid ansamycins
Location: cytosol
Benzoquinoid ansamycins (geldanamycin, herbimycin, and geldanamycin derivatives 17-AAG, 17-DMAG and IPI-504) are antitumor antibiotics that inactivate HSP90 by binding to its substrate-binding pocket.
Where:
  Benzoquinoid ansamycins = any of 17-AAG, 17-DMAG, Geldanamycin, herbimycin, IPI-504
  17-AAG = tanespimycin [Guide to Pharmacology:7751]
  17-DMAG = alvespimycin [Guide to Pharmacology:9828]
  Geldanamycin = geldanamycin [Guide to Pharmacology:9829]
  herbimycin = herbimycin A [Guide to Pharmacology:5984]
  IPI-504 = retaspimycin hydrochloride [Guide to Pharmacology:9827]
  HSP90:Benzoquinoid ansamycins = complex of HSP90, 2 Benzoquinoid ansamycins
References, PMID: 9108479

Members (15): CBL, CDC37, EGF, EGFR, GAB1, GRB2, HRAS, HSP90AA1, KRAS, NRAS, PIK3CA, PIK3R1, PLCG1, SHC1, SOS1

These steps make up the pathway: Constitutive Signaling by EGFRvIII
Reactome R-HSA-5637810

Part of: Signaling by EGFRvIII in Cancer

In glioblastoma, the most prevalent EGFR mutation, present in ~25% of tumors, is the deletion of the ligand binding domain of EGFR, accompanied with amplification of the mutated allele, which results in over-expression of the mutant protein known as EGFRvIII. EGFRvIII mutant is not able to bind a ligand, but dimerizes and autophosphorylates spontaneously and is therefore constitutively active (Fernandes et al. 2001). Point mutations in the extracellular domain of EGFR are also frequently found in glioblastoma, but ligand binding ability and responsiveness are preserved (Lee et al. 2006).
Similar to EGFR kinase domain mutants, EGFRvIII mutant needs to maintain association with the chaperone heat shock protein 90 (HSP90) for proper functioning (Shimamura et al. 2005, Lavictoire et al. 2003). CDC37 is a co-chaperone of HSP90 that acts as a scaffold and regulator of interaction between HSP90 and its protein kinase clients. CDC37 is frequently over-expressed in cancers involving mutant kinases and acts as an oncogene (Roe et al. 2004, reviewed by Gray Jr. et al. 2008).
Expression of EGFRvIII mutant results in aberrant activation of downstream signaling cascades, namely RAS/RAF/MAP kinase signaling and PI3K/AKT signaling, and possibly signaling by PLCG1, which leads to increased cell proliferation and survival, providing selective advantage to cancer cells that harbor EGFRvIII (Huang et al. 2007).
EGFRvIII mutant does not autophosorylate on the tyrosine residue Y1069 (i.e. Y1045 in the mature protein), a docking site for CBL, and is therefore unable to recruit CBL ubiquitin ligase, which enables it to escape degradation (Han et al. 2006)